MNXR110404: R06626

Reaction: L-4-hydroxyphenylglycine + 3-(4-hydroxyphenyl)pyruvate = 4-hydroxyphenylglyoxylate + L-tyrosine
Mass and charge balanced.
Compounds:
- L-4-hydroxyphenylglycine (MNXM12045; chebi:31755), C8H9NO3, charge 0, SMILES N[C@H](C(=O)O)C1=CC=C(O)C=C1
- 3-(4-hydroxyphenyl)pyruvate (MNXM153; chebi:36242), C9H7O4, charge -1, SMILES O=C([O-])C(=O)CC1=CC=C(O)C=C1
- 4-hydroxyphenylglyoxylate (MNXM2085; chebi:58586), C8H5O4, charge -1, SMILES O=C([O-])C(=O)C1=CC=C(O)C=C1
- L-tyrosine (MNXM76; chebi:58315), C9H11NO3, charge 0, SMILES [NH3+][C@@H](CC1=CC=C(O)C=C1)C(=O)[O-]
EC numbers: 2.6.1.103 ((S)-3,5-dihydroxyphenylglycine transaminase)

The same reaction in each source database:
- KEGG R06626: 4-Hydroxyphenylglyoxylate + L-Tyrosine <=> L-4-Hydroxyphenylglycine + 3-(4-Hydroxyphenyl)pyruvate
- ModelSEED rxn04475 (R06626): L-Tyrosine + 4-Hydroxybenzoylformate = p-hydroxyphenylpyruvate + L-4-Hydroxyphenylglycine
